# Grik4
Organism: Mus musculus
Protein name: Glutamate receptor ionotropic, kainate 4

Ligands in cell-cell communication lists:
Glu (made or released through Gls+Slc17a6+Slc17a7+Slc17a8): listed by NeuronChatDB; Neurotransmitter
L-Glutamic acid: listed by MEBOCOST; metabolite receptor; PMID 30029590